Xylan degradation in Aureobasidium pullulans (Black yeast) (Pullularia pullulans)

Class: Glycan degradation

Member: Endo-1,4-beta-xylanase A, gene xynA, UniProt Q12562, EC 3.2.1.8
  Endohydrolysis of (1->4)-beta-D-xylosidic linkages in xylans. PMID:8572698
  Location: Secreted
Member: Endo-1,4-beta-xylanase 1, gene xynI, UniProt Q96TR7, EC 3.2.1.8
  Endohydrolysis of (1->4)-beta-D-xylosidic linkages in xylans. PMID:16233094
  Location: Secreted
  Function: Endo-1,4-beta-xylanase involved in the hydrolysis of xylan, a major structural heterogeneous polysaccharide found in plant biomass representing the second most abundant polysaccharide in the biosphere, after cellulose. Hydrolyzes xylans from oat spelt and birchwood at similar rates, but it has no detectable activity toward Avicel or carboxymethyl cellulose.
Member: Endo-1,4-beta-xylanase 2, gene xynII, UniProt Q2PGV8, EC 3.2.1.8
  Endohydrolysis of (1->4)-beta-D-xylosidic linkages in xylans. PMID:15988573
  Location: Secreted
  Function: Endo-1,4-beta-xylanase involved in the hydrolysis of xylan, a major structural heterogeneous polysaccharide found in plant biomass representing the second most abundant polysaccharide in the biosphere, after cellulose. Hydrolyzes birch-wood xylan, with a similar activity toward oat-spelt xylan. Also shows weak activities toward pNP-beta-D-cellobioside and pNP-beta-D-xylopyranoside, but no detectable activity toward carboxymethyl cellulose and pNP-beta-L-arabinofuranoside.-.
